Caption: Effect of statin on the mevalonate pathway. Statin interrupts the enzymatic reduction of HMG-CoA to mevalonate by inhibiting the activity of HMGCR. The interruption inhibits the synthesis of cholesterol and isoprenoids such as farnesyl-PP and geranylgeranyl-PP [image taken from Ahern et al. ()]Note: The dashed arrows represent the multi-step transitions in the mevalonate pathway
Paper: Andrographolide is an Alternative Treatment to Overcome Resistance in ER-Positive Breast Cancer via Cholesterol Biosynthesis Pathway. Harishini Rajaratinam, et al. Malays J Med Sci. 2019 Sep;26(5):6-20. PMC6839656, F5
Pathway figure: Effect of statin on the mevalonate pathway
